Curated chemical-gene interactions, Comparative Toxicogenomics Database
Organism: Gallus gallus

Effects on cell and tissue processes:
- [Thiram affects taurine metabolic process] which results in decreased abundance of the compound, in Heart (PMID 36288636)

Compound: Taurine (MeSH D013654)
